POU4F2 (POU class 4 homeobox 2)
Homo sapiens, HTRIdb

Content: experimentally verified transcription factor binding to human genes, grouped by technique and paper

Electrophoretic Mobility Shift Assay, PMID 17637757 (1):
CCND1
